acetylisoniazid
Rattus norvegicus, Comparative Toxicogenomics Database, MeSH C510884

Effects on cell and tissue processes:
- [Isoniazid results in increased antibiotic metabolic process] which results in increased abundance of acetylisoniazid, in Liver (PMID 32673658)
- [Isoniazid results in increased antibiotic metabolic process] which results in increased abundance of acetylisoniazid, in Serum (PMID 32673658)
